N(7)-methylguanine-tRNA biosynthesis in Chloroherpeton thalassium (strain ATCC 35110 / GB-78)

Class: tRNA modification

Member: tRNA (guanine-N(7)-)-methyltransferase, gene trmB (Ctha_1077), UniProt B3QY13, EC 2.1.1.33
  guanosine(46) in tRNA + S-adenosyl-L-methionine = N(7)-methylguanosine(46) in tRNA + S-adenosyl-L-homocysteine [RHEA:42708]
  Function: Catalyzes the formation of N(7)-methylguanine at position 46 (m7G46) in tRNA.
  Evidence for the pathway: by sequence model
